# DENR (density regulated re-initiation and release factor)

Organism: Homo sapiens
Source: CollecTRI2
Regulator class: other regulator or complex
Content: signed links from curated resources and from text mining of abstracts (ExTRI2); counts in brackets are statements of an increase or a decrease

Activated targets (1):
- JAK2 (Janus kinase 2): SIGNOR (2 up, 0 down); PMID 35440133
